# C0-C3a:O0-*:O0-O0
KEGG reaction class RC02800 (atom-type changes at the reaction centre, the different atoms and the matched atoms)

Substrate-product pairs:
* CO2 / CO

Reactions:
* CO + H2O + 2 Oxidized ferredoxin <=> CO2 + 2 Reduced ferredoxin + 2 H+ (R07157)
* CO + Quinone + H2O <=> CO2 + Hydroquinone (R11168)

Pathways:
* Methane metabolism (rn00680)
* Other carbon fixation pathways (rn00720)
* Metabolic pathways (rn01100)
* Microbial metabolism in diverse environments (rn01120)
* Carbon metabolism (rn01200)

Orthologs:
* anaerobic carbon-monoxide dehydrogenase, CODH/ACS complex subunit alpha [EC:1.2.7.4] (K00192)
* anaerobic carbon-monoxide dehydrogenase, CODH/ACS complex subunit epsilon (K00195)
* anaerobic carbon-monoxide dehydrogenase iron sulfur subunit (K00196)
* anaerobic carbon-monoxide dehydrogenase catalytic subunit [EC:1.2.7.4] (K00198)
* aerobic carbon-monoxide dehydrogenase small subunit [EC:1.2.5.3] (K03518)
* aerobic carbon-monoxide dehydrogenase medium subunit [EC:1.2.5.3] (K03519)
* aerobic carbon-monoxide dehydrogenase large subunit [EC:1.2.5.3] (K03520)
